D-Methionine (cpd00637) in ModelSEED biochemistry

formula C5H11NO2S, charge 0, mass 149.0; SMILES CSCC[C@@H]([NH3+])C(=O)[O-]; InChIKey FFEARJCKVFRZRR-SCSAIBSYSA-N

Synonyms: (2R)-2-ammonio-4-(methylsulfanyl)butanoate; (2R)-2-azaniumyl-4-(methylsulfanyl)butanoate; D-2-Amino-4-(methylthio)butyric acid; D-2-amino-4-(methylthio)butyric acid; D-Met

KEGG C00855; MetaCyc CPD-218; ChEBI 57932; BiGG met__D

Formed in:
- L-Methionine <=> D-Methionine (rxn00457, EC 5.1.1.2)
- H2O [inside] + ATP [inside] + D-Methionine [outside] => ADP [inside] + Phosphate [inside] + H+ [inside] + D-Methionine [inside] (rxn05183, EC 7.4.2.j)
- D-Methionine [inside] <=> D-Methionine [outside] (rxn08911)
- H+ [outside] + D-Methionine [outside] <=> H+ [inside] + D-Methionine [inside] (rxn12531)
Consumed in:
- Pyruvate + D-Methionine <=> L-Alanine + 4-methylthio 2-oxobutyrate (rxn02153, EC 2.6.1.41)
- D-Methionine + CPD-17926 <=> D-Alanine + a nascent peptidoglycan with (L-alanyl-gamma-D-glutamyl-meso-2,6-diaminopimeloyl-D-methionine) tetrapeptide (rxn57227)
- ATP + D-Alanine + D-Methionine <=> ADP + Phosphate + H+ + D-alanyl-D-methionine (rxn60148)